Ortholog: vitamin D 1,25-hydroxylase
KEGG ortholog K21146
Symbol: CYP105A1
EC: 1.14.15.22

[Reactions catalysed]
* Vitamin D3 + Oxygen + 2 Reduced ferredoxin + 2 H+ <=> Calcidiol + 2 Oxidized ferredoxin + H2O (R11458)
* Calcidiol + Oxygen + 2 Reduced ferredoxin + 2 H+ <=> Calcitriol + 2 Oxidized ferredoxin + H2O (R11459)

[Pathways]
* Steroid biosynthesis (map00100)
* Metabolic pathways (map01100)
* Biosynthesis of secondary metabolites (map01110)

[Functional classification]
* KEGG Orthology (KO) > Brite Hierarchies > Protein families: metabolism > Cytochrome P450
* Enzymes > 1. Oxidoreductases > 1.14  Acting on paired donors, with incorporation or reduction of molecular oxygen > 1.14.15  With reduced iron-sulfur protein as one donor, and incorporation of one atom of oxygen into the other donor > 1.14.15.22  vitamin D 1,25-hydroxylase
* Cytochrome P450 > Cytochrome P450, bacteria type > CYP105 family

[Cross-references]
* COG: COG2124

[References]
* Omer CA et al. Genes for two herbicide-inducible cytochromes P-450 from Streptomyces griseolus. J Bacteriol 172:3335-45 (1990) PMID:2345149
* Sawada N et al. Conversion of vitamin D3 to 1alpha,25-dihydroxyvitamin D3 by Streptomyces griseolus cytochrome P450SU-1. Biochem Biophys Res Commun 320:156-64 (2004) doi:10.1016/j.bbrc.2004.05.140
